MNXR167062: reaction in the MetaNetX namespace

Reaction: S-adenosyl-L-homocysteine (MNXM1102167) + H(+) (MNXM1) + 4alpha-methyl-5alpha-cholest-7-en-3-one (MNXM728676) = S-adenosyl-L-methionine (MNXM1363767) + 5alpha-cholest-7-en-3-one (MNXM741681)
Mass and charge balanced.
Compounds:
- S-adenosyl-L-homocysteine (MNXM1102167; chebi:57856), C14H20N6O5S, charge 0, SMILES NC1=NC=NC2=C1N=CN2[C@@H]1O[C@H](CSCC[C@H]([NH3+])C(=O)[O-])[C@@H](O)[C@H]1O
- H(+) (MNXM1; mnx:PROTON), H, charge 1, SMILES [H+]
- 4alpha-methyl-5alpha-cholest-7-en-3-one (MNXM728676; chebi:16495), C28H46O, charge 0, SMILES CC(C)CCC[C@@H](C)[C@H]1CC[C@H]2C3=CC[C@H]4[C@H](C)C(=O)CC[C@]4(C)[C@H]3CC[C@]12C
- S-adenosyl-L-methionine (MNXM1363767; chebi:59789), C15H23N6O5S, charge 1, SMILES C[S+](CC[C@H]([NH3+])C(=O)[O-])C[C@H]1O[C@@H](N2C=NC3=C2N=CN=C3N)[C@H](O)[C@@H]1O
- 5alpha-cholest-7-en-3-one (MNXM741681; chebi:71550), C27H44O, charge 0, SMILES CC(C)CCC[C@@H](C)[C@H]1CC[C@H]2C3=CC[C@H]4CC(=O)CC[C@]4(C)[C@H]3CC[C@]12C

The same reaction in each source database:
- Rhea 35483: 5alpha-cholest-7-en-3-one + S-adenosyl-L-methionine = 4alpha-methyl-5alpha-cholest-7-en-3-one + S-adenosyl-L-homocysteine + H(+)
